Reaction: putrescine + O2 + H2O = 4-aminobutanal + NH4(+) + H2O2
Mass and charge balanced.

The same reaction in each source database:
- BiGG: 4-Aminobutanal + Hydrogen peroxide + Ammonium = H2O H2O + O2 O2 + Putrescine
- BiGG: Hydrogen peroxide + Ammonium + 4-Aminobutanal = H2O H2O + O2 O2 + Putrescine
- KEGG: Putrescine + Oxygen + H2O <=> 4-Aminobutyraldehyde + Ammonia + Hydrogen peroxide
- MetaCyc: dioxygen + H2O + putrescine => ammonium + hydrogen peroxide + 4-aminobutanal
- Rhea: putrescine + O2 + H2O = 4-aminobutanal + H2O2 + NH4(+)
- SABIO-RK: H2O + O2 + Putrescine = NH3 + H2O2 + 4-Aminobutanal
- ModelSEED: H2O + O2 + Putrescine = NH3 + H2O2 + 4-Aminobutanal
- VMH: Water + O2 + Putrescine => Hydrogen peroxide + Ammonium + 4-Aminobutanal
- VMH: Water + O2 + Putrescine => Ammonium + Hydrogen peroxide + 4-Aminobutanal

Names: Putrescine:oxygen oxidoreductase; Putrescine:oxygen oxidoreductase (deaminating); Putrescine:oxygen oxidoreductase (deaminating) Urea cycle and metabolism of amino groups; putrescine:oxygen oxidoreductase (deaminating); R01151; putrescine oxidase; putrescine:oxygen oxidoreductase; PUTRESCINE-OXIDASE-RXN.e; PUTRESCINE-OXIDASE-RXN.n; R_PTOR; primary-amine oxidase; diamine oxidase
EC numbers: 1.4.3.10 (putrescine oxidase); 1.4.3.21 (primary-amine oxidase); 1.4.3.22 (diamine oxidase); 1.4.3.6 (Transferred entry: 1.4.3.21 and 1.4.3.22)
Source identifiers: BiGG PTOR, BiGG PTRCOX1, BiGG r0281, KEGG R01151, MetaCyc PUTRESCINE-OXIDASE-RXN, Rhea 18273, SABIO-RK 1392, ModelSEED rxn00852, ModelSEED rxn20637, ModelSEED rxn20638, ModelSEED rxn35374, VMH PTRCOX1, VMH r0281
MetaNetX MNXR103334
